ACSL5 (Long-chain-fatty-acid--CoA ligase 5, Q9ULC5), Homo sapiens
============================================================

Lipid metabolism enzyme curated in SwissLipids (SLP:000000202). Curated reactions: 2.

1. ATP + (E)-hexadec-2-enoate + CoA => AMP + (2E)-hexadecenoyl-CoA + diphosphate (RHEA:36140)
2. CoA + ATP + hexadecanoate => hexadecanoyl-CoA + diphosphate + AMP (RHEA:30752)